Organism: Rhizobiales
Source: RegPrecise 3
Regulator type: Transcription factor
Regulation mode: repressor
Genomes: Mesorhizobium loti MAFF303099 (25 genes); Rhizobium sp. NGR234 (23 genes); Brucella melitensis 16M (14 genes); Xanthobacter autotrophicus Py2 (5 genes); Agrobacterium tumefaciens str. C58 (Cereon) (25 genes); Rhizobium leguminosarum bv. viciae 3841 (25 genes); Mesorhizobium sp. BNC1 (17 genes); Sinorhizobium meliloti 1021 (22 genes); Rhizobium etli CFN 42 (23 genes); Azorhizobium caulinodans ORS 571 (2 genes)
Most common sites: TTTTTAAATCGATTAGATTA, CGATTCAACCGATTAAAAAA, TCTTTAAATCGATTAATATA, AAATATAATCGATTAGCATT, AATGCTAATCGATTATATTT, AATTTAAATCGATTAATTAT

Regulated gene orthologs, most conserved first:
- pckA (Phosphoenolpyruvate carboxykinase (EC 4.1.1.49)): 10 of 10 genomes (mlr5096, NGR_c33940, BMEI2037, Xaut_2843, Atu0035, RL0037, Meso_3502, SMc02562, RHE_CH00037, AZC_4063)
- edd (Phosphogluconate dehydratase (EC 4.2.1.12)): 9 of 10 genomes (mll6512, NGR_c03170, BMEII0511, Xaut_1698, Atu0598, RL0751, Meso_0157, SMc03068, RHE_CH00702)
- mdh (Malate dehydrogenase (EC 1.1.1.37)): 8 of 10 genomes (mll4308, NGR_c31300, BMEI0137, Atu2639, RL4439, Meso_3395, SMc02479, RHE_CH03891)
- sucC (Succinyl-CoA ligase [ADP-forming] beta chain (EC 6.2.1.5)): 8 of 10 genomes (mll4306, NGR_c31290, BMEI0138, Atu2638, RL4438, Meso_3396, SMc02480, RHE_CH03890)
- sucD (Succinyl-CoA ligase [ADP-forming] alpha chain (EC 6.2.1.5)): 8 of 10 genomes (mll4303, NGR_c31280, BMEI0139, Atu2637, RL4436, Meso_3397, SMc02481, RHE_CH03889)
- zwf (Glucose-6-phosphate 1-dehydrogenase (EC 1.1.1.49)): 8 of 10 genomes (mll6516, NGR_c03190, BMEII0513, Atu0600, RL0753, Meso_0159, SMc03070, RHE_CH00704)
- pgl (6-phosphogluconolactonase (EC 3.1.1.31), eukaryotic type): 8 of 10 genomes (mll6514, NGR_c03180, BMEII0512, Atu0599, RL0752, Meso_0158, SMc03069, RHE_CH00703)
- eda (2-dehydro-3-deoxyphosphogluconate aldolase (EC 4.1.2.14) / 4-Hydroxy-2-oxoglutarate aldolase (EC 4.1.3.16)): 7 of 10 genomes (mlr2994, NGR_c29340, BMEII0009, Atu4494, RL4162, SMc03153, RHE_CH03635)
- fba (Fructose-bisphosphate aldolase class I (EC 4.1.2.13)): 7 of 10 genomes (mlr3754, NGR_c28100, Atu3740, RL4012, Meso_3436, SMc03983, RHE_CH03500)
- hpr (Glyoxylate reductase (EC 1.1.1.79) / Hydroxypyruvate reductase (EC 1.1.1.81)): 7 of 10 genomes (NGR_c29170, Xaut_0504, Atu4507, RL4144, SMc04462, RHE_CH03621, AZC_4207)
- mgsA (Methylglyoxal synthase (EC 4.2.3.3)): 7 of 10 genomes (NGR_c34840, BMEII0252, Atu0185, RL0183, Meso_3595, SMc02834, RHE_CH00173)
- glk (Glucokinase (EC 2.7.1.2)): 7 of 10 genomes (NGR_c34850, BMEII0251, Atu0184, RL0182, Meso_3594, SMc02835, RHE_CH00172)
- COG5480 (Predicted integral membrane protein): 6 of 10 genomes (mll3821, NGR_c28360, Atu3761, RL4061, SMc04006, RHE_CH03543)
- pykA (Pyruvate kinase (EC 2.7.1.40)): 6 of 10 genomes (mll3819, NGR_c28350, Atu3762, RL4060, SMc04005, RHE_CH03542)
- COG3931 (Predicted N-formylglutamate amidohydrolase): 6 of 10 genomes (mlr3822, NGR_c28370, Atu3760, RL4062, SMc04007, RHE_CH03544)
- COG3492 (hypothetical protein): 6 of 10 genomes (mlr3823, NGR_c28380, Atu3759, RL4063, SMc04008, RHE_CH03545)
- sucA (2-oxoglutarate dehydrogenase E1 component (EC 1.2.4.2)): 6 of 10 genomes (mll4301, NGR_c31270, Atu2636, RL4435, Meso_3398, RHE_CH03888)
- pckR (Transcriptional regulator of phosphoenolpyruvate carboxykinase, LacI family): 6 of 10 genomes (NGR_c29180, Xaut_1177, Atu4505, RL4145, SMc02975, RHE_CH03622)
- sdhC (Succinate dehydrogenase cytochrome b-556 subunit): 6 of 10 genomes (NGR_c31370, Atu2645, RL4446, Meso_3246, SMc02463, RHE_CH03897)
- sdhD (Succinate dehydrogenase hydrophobic membrane anchor protein): 6 of 10 genomes (NGR_c31360, Atu2644, RL4445, Meso_3245, SMc02464, RHE_CH03896)
- sdhA (Succinate dehydrogenase flavoprotein subunit (EC 1.3.99.1)): 6 of 10 genomes (NGR_c31350, Atu2643, RL4444, Meso_3244, SMc02465, RHE_CH03895)
- sdhB (Succinate dehydrogenase iron-sulfur protein (EC 1.3.99.1)): 6 of 10 genomes (NGR_c31340, Atu2642, RL4443, Meso_3243, SMc02466, RHE_CH03894)
- sucB (Dihydrolipoamide succinyltransferase component (E2) of 2-oxoglutarate dehydrogenase complex (EC 2.3.1.61)): 5 of 10 genomes (mll4300, NGR_c31260, Atu2635, RL4433, Meso_3399)
- glpX (Fructose-1,6-bisphosphatase, GlpX type (EC 3.1.3.11)): 3 of 10 genomes (mll0929, BMEI0726, Meso_0989)
- scrK (Fructokinase (EC 2.7.1.4)): 3 of 10 genomes (BMEI1833, Atu0401, RHE_CH00475)
- RL4437 (hypothetical protein): 2 of 10 genomes (mll4304, RL4437)
- glgP (Glycogen phosphorylase (EC 2.4.1.1)): 1 of 10 genomes (mlr7586)
- glgB (1,4-alpha-glucan (glycogen) branching enzyme, GH-13-type (EC 2.4.1.18)): 1 of 10 genomes (mlr7587)
- glgC (Glucose-1-phosphate adenylyltransferase (EC 2.7.7.27)): 1 of 10 genomes (mlr7588)
- glgA (Glycogen synthase, ADP-glucose transglucosylase (EC 2.4.1.21)): 1 of 10 genomes (mlr7589)
- pgm (Phosphoglucomutase (EC 5.4.2.2)): 1 of 10 genomes (mlr7590)
- pyc (Pyruvate carboxyl transferase (EC 6.4.1.1)): 1 of 10 genomes (mll3969)
- pgi (Glucose-6-phosphate isomerase (EC 5.3.1.9)): 1 of 10 genomes (BMEI1636)
- gnd (6-phosphogluconate dehydrogenase, decarboxylating (EC 1.1.1.44)): 1 of 10 genomes (Xaut_1176)
- AZC_4012 (hypothetical protein): 1 of 10 genomes (RL4434)

Regulog: PckR - Rhizobiales
Biological process: Central carbohydrate metabolism
Regulator family: LacI
